# XRCC1
Type: protein
Organism: Homo sapiens
Identifier: P18887
Protein name: DNA repair protein XRCC1

Curated causal relations that act on it:
CHEK2 (Serine/threonine-protein kinase Chk2) up-regulates XRCC1 by phosphorylation at Thr284 (APTRTPAtAPVPARA).
  Evidence (PMID 18971944; Homo sapiens): Chk2 formed a complex with xrcc1, the ber scaffold protein, and phosphorylated xrcc1 in vivo and in vitro at thr(284). our results are consistent with the phosphorylation of xrcc1 by atm-chk2 facilitating recruitment of downstream ber proteins to the initial damage recognition/excision step to promote ber.

CSNK2A1 (Casein kinase II subunit alpha) up-regulates XRCC1 by phosphorylation at Ser485 (QDNGAEDsGDTEDEL), Ser518 (GEDPYAGsTDENTDS), Thr519 (EDPYAGStDENTDSE), Thr488 (GAEDSGDtEDELRRV), Thr523 (AGSTDENtDSEEHQE).
  Evidence (PMID 20471329; Homo sapiens): Xrcc1 phosphorylation by ck2 is required for its stability and efficient dna repair
  Evidence (PMID 20471329; Homo sapiens): Xrcc1 phosphorylation by ck2 is required for its stability and efficient dna repair. Rcc1 is phosphorylated in vivo and in vitro by ck2, and ck2 phosphorylation of xrcc1 on s518, t519, and t523
  Evidence (PMID 15367657; Homo sapiens, HeLa cell): Xrcc1 phosphorylation by ck2 is required for its stability and efficient dna repair. Rcc1 is phosphorylated in vivo and in vitro by ck2, and ck2 phosphorylation of xrcc1 on s518, t519, and t523

CSNK2A1 (Casein kinase II subunit alpha) up-regulates the activity of XRCC1 by phosphorylation at Ser475 (IDIEGVQsEGQDNGA).
  Evidence (PMID 15066279; Cricetulus griseus, CHO-EM9 cell): We show that inhibiting XRCC1 phosphorylation by mutation of the CK2 phosphorylation sites or preventing CK2 activity using a highly specific inhibitor ablates the rapid repair of cellular DNA single-strand breaks by XRCC1.  

CSNK2A2 (Casein kinase II subunit alpha') up-regulates the activity of XRCC1 by phosphorylation at Thr523 (AGSTDENtDSEEHQE), Thr519 (EDPYAGStDENTDSE), Ser518 (GEDPYAGsTDENTDS).
  Evidence (PMID 15367657; Homo sapiens, HeLa cell): XRCC1 is phosphorylated in vivo and in vitro by CK2, and CK2 phosphorylation of XRCC1 on S518, T519, and T523 largely determines aprataxin binding to XRCC1 though its FHA domain   In addition, we present data to show that the acute loss of aprataxin by small interfering RNA (siRNA) renders HeLa cells sensitive to MMS through a mechanism that destabilizes XRCC1.